EC 3.2.1.21: beta-glucosidase (BRENDA) (part 18 of 32)
Reaction: Hydrolysis of terminal, non-reducing beta-D-glucosyl residues with release of beta-D-glucose

Protein in Wickerhamomyces anomalus: var. acetaetherius [Kohchi 1985]; isolated from sicilian wine and must [Barbagallo 2004]
Natural substrates and products in Wickerhamomyces anomalus: 4-O-beta-D-glucopyranosyl-D-glucose + H2O -> beta-D-glucose + D-glucose (cellobiose) [Kohchi 1985]; 6-O-beta-D-glucopyranosyl-D-glucose + H2O -> beta-D-glucose + D-glucose (low activity) [Kohchi 1985]; 6-O-beta-D-glucopyranosyl-D-glucose + H2O -> beta-D-glucose + D-glucose (gentiobiose) [Kohchi 1985]
Substrates and products in Wickerhamomyces anomalus: (2-hydroxymethylphenyl)-beta-D-glucopyranoside + H2O -> 2-hydroxymethylphenol + beta-D-glucose (low activity) [Kohchi 1985]; (2-hydroxymethylphenyl)-beta-D-glucopyranoside + H2O -> 2-hydroxymethylphenol + beta-D-glucose (salicin) [Kohchi 1985]; 2-nitrophenyl beta-D-galactopyranoside + H2O -> 2-nitrophenol + beta-D-galactopyranose (low activity) [Kohchi 1985]; 4-nitrophenyl beta-D-glucopyranoside + H2O -> 4-nitrophenol + D-glucopyranose (specific for beta-configuration of sugars) [Kohchi 1985]; 4-nitrophenyl beta-D-xylopyranoside + H2O -> 4-nitrophenol + beta-D-xylose [Kohchi 1985]; cellobiose + H2O -> 2 beta-D-glucose [Kohchi 1985]; gentiobiose + H2O -> 2 beta-D-glucose [Kohchi 1985]; methyl-beta-D-glucoside + H2O -> beta-D-glucose + methanol (very low activity) [Kohchi 1985]; 4-nitrophenyl beta-D-glucopyranoside + H2O -> 4-nitrophenol + D-glucopyranose [Barbagallo 2004]; 4-nitrophenyl beta-D-glucopyranoside + H2O -> 4-nitrophenol + beta-D-glucose [Barbagallo 2004]
Inhibitors (-) in Wickerhamomyces anomalus: beta-D-glucose (competitive inhibition, Ki: 6.5 mM) [Kohchi 1985]; Co2+ (40% inhibition at 1 mM) [Kohchi 1985]; Cu2+ (nearly complete inhibition at 1 mM) [Kohchi 1985]; Hg2+ (complete inhibition at 1 mM) [Kohchi 1985]; p-chloromercuribenzoic acid (strong inhibition at 1 mM) [Kohchi 1985]; SDS (79% inhibition at 1 mM) [Kohchi 1985]; Zn2+ (67% inhibition at 1 mM) [Kohchi 1985]; ethanol (inhibition at concentration above 10%) [Barbagallo 2004]; no inhibition by D-glucose and D-fructose [Barbagallo 2004]
KM in Wickerhamomyces anomalus: 0.5 mM for 4-nitrophenyl-beta-D-glucopyranoside [Kohchi 1985]; 19.2 mM for Salicin [Kohchi 1985]; 37 mM for cellobiose [Kohchi 1985]; 44.4 mM for methyl-beta-D-glucoside [Kohchi 1985]; 100 mM for gentiobiose [Kohchi 1985]; 0.47 mM for 4-nitrophenyl beta-D-glucoside (pH 3.5, 20°C) [Barbagallo 2004]
Specific activity in Wickerhamomyces anomalus: 207 µmol/min/mg [Kohchi 1985]
Localisation in Wickerhamomyces anomalus: intracellular [Kohchi 1985]
Source tissue in Wickerhamomyces anomalus: cell culture [Kohchi 1985]
Post-translational modification in Wickerhamomyces anomalus: glycoprotein [Kohchi 1985]
Subunits in Wickerhamomyces anomalus: tetramer (4 * 90000, SDS-PAGE) [Kohchi 1985]
Molecular weight in Wickerhamomyces anomalus: 90000 Da (4 * 90000, SDS-PAGE) [Kohchi 1985]; 360000 Da (gel filtration) [Kohchi 1985]
pH optimum in Wickerhamomyces anomalus: 6.5 [Kohchi 1985]; 5.5 [Barbagallo 2004]
pH range in Wickerhamomyces anomalus: 3-7 [Barbagallo 2004]
Temperature optimum in Wickerhamomyces anomalus: 50 °C [Kohchi 1985]; 20 °C [Barbagallo 2004]
Temperature range in Wickerhamomyces anomalus: 10-35 °C [Barbagallo 2004]
Storage in Wickerhamomyces anomalus: 20°C, enzyme in wine solution, stable for over 45 days [Barbagallo 2004]
Purification in Wickerhamomyces anomalus: to homogeneity, chromatography steps [Kohchi 1985]
Names used in Wickerhamomyces anomalus: betaG [Barbagallo 2004]

Protein in Thermochaetoides thermophila: var. coprophile n. var. [Lusis 1973]; var. coprophilum [Venturi 2002]; studied in [Singhania 2013]
Natural substrates and products in Thermochaetoides thermophila: 4-O-beta-D-glucopyranosyl-D-glucose + H2O -> beta-D-glucose + D-glucose (cellobiose) [Lusis 1973]; 4-O-beta-D-glucopyranosyl-D-glucose + H2O -> beta-D-glucose + D-glucose (no activity for aryl-beta-D-glucosidases) [Lusis 1973]; cellobiose + H2O -> 2 beta-D-glucose [Venturi 2002]
Substrates and products in Thermochaetoides thermophila: 4-nitrophenyl beta-D-glucopyranoside + H2O -> 4-nitrophenol + D-glucopyranose [Lusis 1973]; 6-bromo-2-naphthyl-beta-D-glucopyranoside + H2O -> 6-bromo-2-naphthol + beta-D-glucose [Venturi 2002]; cellobiose + H2O -> 2 beta-D-glucose (0.5% of activity with p-nitrophenyl-beta-D-glucopyranoside) [Venturi 2002]; p-nitrophenyl-beta-D-glucopyranoside + H2O -> p-nitrophenol + beta-D-glucose [Venturi 2002]
Inhibitors (-) in Thermochaetoides thermophila: beta-D-glucose (Ki for cellobiase activity: 91 mM, Ki for cell-bound aryl-beta-glucosidase activity: 0.53 mM, Ki for extracellular aryl-beta-glucosidase activity: 0.34 mM) [Lusis 1973]; cellobiose (Ki for cellobiase activity: 0.31 mM, Ki for cell-bound aryl-beta-glucosidase activity: 0.72 mM, Ki for extracellular aryl-beta-glucosidase activity: 0.56 mM) [Lusis 1973]; p-chloromercuribenzoic acid (sensitivity only for cellobiase activity) [Lusis 1973]; Ag2+ (1 mM, complete inhibition) [Venturi 2002]; cellobiose (competitive vs. p-nitrophenyl-beta-D-glucopyranoside) [Venturi 2002]; Hg2+ (1 mM, complete inhibition) [Venturi 2002]
Ki in Thermochaetoides thermophila: 2.8 mM for cellobiose [Venturi 2002]
KM in Thermochaetoides thermophila: 0.076 mM for 4-nitrophenyl-beta-D-glucopyranoside (for extracellular aryl-beta-D-glucosidase) [Lusis 1973]; 0.089 mM for 4-nitrophenyl-beta-D-glucopyranoside (for cell-bound aryl-beta-D-glucosidase) [Lusis 1973]; 1.1 mM for 4-nitrophenyl-beta-D-glucopyranoside (cellobiase) [Lusis 1973]; 0.76 mM for p-nitrophenyl-beta-D-glucopyranoside [Venturi 2002]; 3.13 mM for cellobiose [Venturi 2002]
Localisation in Thermochaetoides thermophila: cell associated (one cellobiase and one aryl-beta-glucosidase) [Lusis 1973]; extracellular (aryl-beta-glucosidase) [Lusis 1973]; extracellular [Venturi 2002]
Source tissue in Thermochaetoides thermophila: cell culture (3 different forms, one with cellobiose-activity, two with exclusive aryl-beta-glucosidase activity) [Lusis 1973]
Post-translational modification in Thermochaetoides thermophila: glycoprotein (heavily glycosylated) [Venturi 2002]
Subunits in Thermochaetoides thermophila: monomer (1 * 43000, SDS-PAGE) [Venturi 2002]
Molecular weight in Thermochaetoides thermophila: 40000 Da (gel filtration) [Venturi 2002]; 43000 Da (1 * 43000, SDS-PAGE) [Venturi 2002]
pH optimum in Thermochaetoides thermophila: 5.5 [Venturi 2002]; 5 [Singhania 2013]
pH range in Thermochaetoides thermophila: 3.5-8 (approx. 16% of maximal activity at pH 4.5 and pH 6.5, respectively) [Venturi 2002]
Temperature optimum in Thermochaetoides thermophila: 65 °C [Venturi 2002]; 60 °C [Singhania 2013]
Temperature range in Thermochaetoides thermophila: 35-80 °C (approx. 50% of maximal activity at 50°C, 10% of maximal activity at 80°C) [Venturi 2002]
pI in Thermochaetoides thermophila: 7 (isoelectric focusing) [Venturi 2002]
Thermal stability in Thermochaetoides thermophila: 54 °C (completely stable cell-bound cellobiase, cell-bound aryl-beta-glucosidase loses 50% of its activity in 5 h) [Lusis 1973]; 50-60 °C (no loss of activity after 2 h, deglycosylated beta-glucosidase, 50% loss of activity after 18 min) [Venturi 2002]; 70 °C (50% loss of activity afer 75 min) [Venturi 2002]
Cloning in Thermochaetoides thermophila: expressed in Pichia pastoris [Singhania 2013]
Purification in Thermochaetoides thermophila: acetone precipitation, DEAE-cellulose [Venturi 2002]
Application in Thermochaetoides thermophila: industry (beta-glucosidase is a key enzyme involved in sugar-enzyme platform for fuel ethanol production from lignocellulosic biomass) [Singhania 2013]
Names used in Thermochaetoides thermophila: aryl-beta-D-glucosidase [Lusis 1973]; beta-D-glucoside glucohydrolase [Singhania 2013]; Bgl [Singhania 2013]

Protein in Olea europaea: cv. coratina [Sivakumar 2007]; studied in [Mazzuca 2006, Kara 2011]
Natural substrates and products in Olea europaea: demethyloleuropein derivatives, important in defense mechanisms, might be influenced by beta-glucosidase activity to improve the quality of the olive products with the best dialdehyde nutraceutical content [Sivakumar 2007]; the beta-glucosidases involved in the enzymatic degradation of oleuropein, a bitter defence phenol glucoside in olive fruits, overview [Mazzuca 2006]
Substrates and products in Olea europaea: 4-nitrophenyl beta-D-glucopyranoside + H2O -> 4-nitrophenol + beta-D-glucose [Sivakumar 2007]; 5-bromo-4-chloro-3-indolyl-beta-D-glucopyranoside + H2O -> 5-bromo-4-chloro-3-indolol + beta-D-glucose [Mazzuca 2006]; 2-nitrophenyl beta-D-glucopyranoside + H2O -> 2-nitrophenol + D-glucopyranose [Kara 2011]; 4-nitrophenyl beta-D-glucopyranoside + H2O -> 4-nitrophenol + D-glucopyranose [Kara 2011]
Metals and ions in Olea europaea: Fe2+ (increases activity) [Kara 2011]
Inhibitors (-) in Olea europaea: fruit fly attacks in october reduce the enzyme activity in olive fruits, overview [Sivakumar 2007]; Ag+ (inhibits activity) [Kara 2011]; Cd2+ (inhibits activity) [Kara 2011]; Cu2+ (inhibits activity) [Kara 2011]; D-glucono-1,5-lactone [Kara 2011]; D-glucose [Kara 2011]; Ni2+ (inhibits activity) [Kara 2011]; Pb2+ (inhibits activity) [Kara 2011]
Ki in Olea europaea: 0.000104 mM for Ni2+ (pH 5.5, 37°C) [Kara 2011]; 0.000226 mM for Cu2+ (pH 5.5, 37°C) [Kara 2011]; 0.000429 mM for Cd2+ (pH 5.5, 37°C) [Kara 2011]; 0.00321 mM for Ag+ (pH 5.5, 37°C) [Kara 2011]; 0.0126 mM for Pb2+ (pH 5.5, 37°C) [Kara 2011]; 0.016 mM for D-glucono-1,5-lactone (pH 5.5, 37°C) [Kara 2011]; 6.4 mM for D-glucose (pH 5.5, 37°C) [Kara 2011]
IC50 in Olea europaea: 0.000038 mM for Cd2+ (pH 5.5, 37°C) [Kara 2011]; 0.000063 mM for Ni2+ (pH 5.5, 37°C) [Kara 2011]; 0.00061 mM for Cu2+ (pH 5.5, 37°C) [Kara 2011]; 0.00334 mM for Ag+ (pH 5.5, 37°C) [Kara 2011]; 0.0053 mM for Pb2+ (pH 5.5, 37°C) [Kara 2011]; 0.23 mM for D-glucono-1,5-lactone (pH 5.5, 37°C) [Kara 2011]; 105.5 mM for D-glucose (pH 5.5, 37°C) [Kara 2011]
KM in Olea europaea: 2.22 mM for 4-nitrophenyl beta-D-glucopyranoside (pH 5.5, 37°C) [Kara 2011]
Localisation in Olea europaea: chloroplast (two different oleuropein-degradative-beta-glucosidases are present) [Mazzuca 2006]; cytoplasm [Mazzuca 2006]; lipid droplet (two different oleuropein-degradative-beta-glucosidases are present) [Mazzuca 2006]; nucleus [Mazzuca 2006]
Source tissue in Olea europaea: fruit (infection by fruit flies reduces the enzyme activity in fruits, enzyme activityis highest in october) [Sivakumar 2007]; fruit (cell and tissue in situ localization of the enzyme during fruit ripening, overview) [Mazzuca 2006]; mesocarp (in immature fruits the reactive cells are very few and located in the inner mesocarp zone, thereafter, in green mature fruits a great number of reactive cells are found distributed in the whole mesocarp. Finally in black fruits numerous reactive cells are located only in the inner mesocarp close by the woody endocarp, whereas the outer mesocarp cells are devoted to polymeric anthocyanins accumulation) [Mazzuca 2006]
Molecular weight in Olea europaea: 65000 Da (SDS-PAGE) [Kara 2011]
pH optimum in Olea europaea: 5.5 (assay at) [Sivakumar 2007]; 6.5 (assay at) [Mazzuca 2006]
Temperature optimum in Olea europaea: 25 °C (assay at) [Sivakumar 2007]; 37 °C (assay at) [Mazzuca 2006]
Purification in Olea europaea: purified by salting out with ammonium sulfate and using specifically designed Sepharose-4B-l-tyrosine-1-naphthylamine hydrophobic interaction chromatography. Purification: 155fold, enzyme yield: 54% [Kara 2011]
Names used in Olea europaea: beta-glucosidase [Kara 2011]

Protein in Halothermothrix orenii: Hore_15280 (B8CYA8) [Hassan 2016]
Substrates and products in Halothermothrix orenii: cellobiose + H2O -> 2 beta-D-glucose [Hassan 2016]; lactose + H2O -> D-glucose + D-galactose [Hassan 2016]
KM in Halothermothrix orenii: 3.5 mM for cellobiose (mutant F417Y, pH 7.0, 70°C) [Hassan 2016]; 9 mM for cellobiose (mutant N294T, pH 7.0, 70°C) [Hassan 2016]; 10 mM for cellobiose (wild-type, pH 7.0, 70°C) [Hassan 2016]; 10.3 mM for lactose (mutant F417Y, pH 7.0, 70°C) [Hassan 2016]; 11.9 mM for cellobiose (mutant F417S, pH 7.0, 70°C) [Hassan 2016]; 20.2 mM for cellobiose (mutant Y296F, pH 7.0, 70°C) [Hassan 2016]; 23.2 mM for lactose (mutant F417S, pH 7.0, 70°C) [Hassan 2016]; 26.3 mM for lactose (wild-type, pH 7.0, 70°C) [Hassan 2016]; 29.1 mM for lactose (mutant Y296F, pH 7.0, 70°C) [Hassan 2016]; 30.8 mM for lactose (mutant N294T, pH 7.0, 70°C) [Hassan 2016]; 41.3 mM for lactose (mutant N222F, pH 7.0, 70°C) [Hassan 2016]; 93.2 mM for cellobiose (mutant N222F, pH 7.0, 70°C) [Hassan 2016]
kcat in Halothermothrix orenii: 0.38 s-1 for cellobiose (mutant F417S, pH 7.0, 70°C) [Hassan 2016]; 1.47 s-1 for lactose (mutant N222F, pH 7.0, 70°C) [Hassan 2016]; 6.9 s-1 for lactose (mutant Y296F, pH 7.0, 70°C) [Hassan 2016]; 7.4 s-1 for lactose (mutant N294T, pH 7.0, 70°C) [Hassan 2016]; 7.8 s-1 for lactose (mutant F417S, pH 7.0, 70°C) [Hassan 2016]; 8.5 s-1 for cellobiose (mutant Y296F, pH 7.0, 70°C) [Hassan 2016]; 16.5 s-1 for cellobiose (mutant N294T, pH 7.0, 70°C) [Hassan 2016]; 16.9 s-1 for cellobiose (mutant N222F, pH 7.0, 70°C) [Hassan 2016]; 38.7 s-1 for cellobiose (mutant F417Y, pH 7.0, 70°C) [Hassan 2016]; 41.5 s-1 for lactose (mutant F417Y, pH 7.0, 70°C) [Hassan 2016]; 366 s-1 for lactose (wild-type, pH 7.0, 70°C) [Hassan 2016]; 387 s-1 for cellobiose (wild-type, pH 7.0, 70°C) [Hassan 2016]
kcat/KM in Halothermothrix orenii: 0.032 mM-1 s-1 for cellobiose (mutant F417S, pH 7.0, 70°C) [Hassan 2016]; 0.036 mM-1 s-1 for lactose (mutant N222F, pH 7.0, 70°C) [Hassan 2016]; 0.18 mM-1 s-1 for cellobiose (mutant N222F, pH 7.0, 70°C) [Hassan 2016]; 0.24 mM-1 s-1 for lactose (mutant N294T, pH 7.0, 70°C) [Hassan 2016]; 0.24 mM-1 s-1 for lactose (mutant Y296F, pH 7.0, 70°C) [Hassan 2016]; 0.34 mM-1 s-1 for lactose (mutant F417S, pH 7.0, 70°C) [Hassan 2016]; 0.42 mM-1 s-1 for cellobiose (mutant Y296F, pH 7.0, 70°C) [Hassan 2016]; 1.8 mM-1 s-1 for cellobiose (mutant N294T, pH 7.0, 70°C) [Hassan 2016]; 4 mM-1 s-1 for lactose (mutant F417Y, pH 7.0, 70°C) [Hassan 2016]; 11.1 mM-1 s-1 for cellobiose (mutant F417Y, pH 7.0, 70°C) [Hassan 2016]; 13.9 mM-1 s-1 for lactose (wild-type, pH 7.0, 70°C) [Hassan 2016]; 38.7 mM-1 s-1 for cellobiose (wild-type, pH 7.0, 70°C) [Hassan 2016]
Variants in Halothermothrix orenii: F417S (significantly impaired catalytic activity with cellobiose and lactose as substrates, 1000fold decrease in apparent kcat of cellobiose, 47fold decrease in kcat of lactose. Mutant produces improved total galactooligosaccharides yields by transgalactosylation) [Hassan 2016]; F417Y (mutant retains the capacity to hydrolyze both cellobiose and lactose with the same relative substrate selectivity as the wild-type, but with about 10fold lower turnover numbers. Mutant produces improved total galactooligosaccharides yields by transgalactosylation) [Hassan 2016]; N222F (significantly impaired catalytic activity with cellobiose and lactose as substrates) [Hassan 2016]; N294T (significantly impaired catalytic activity with cellobiose and lactose as substrates) [Hassan 2016]; Y296F (significantly impaired catalytic activity with cellobiose and lactose as substrates. Mutant produces improved total galactooligosaccharides yields by transgalactosylation) [Hassan 2016]
Names used in Halothermothrix orenii: BglA [Hassan 2016]; Hore_15280 [Hassan 2016]

Protein in Saccharomyces cerevisiae: studied in [Wiseman 1982]; isolated from sicilian wine and must [Barbagallo 2004]; wine yeast [Villena 2007]
Natural substrates and products in Saccharomyces cerevisiae: 4-O-beta-D-glucopyranosyl-D-glucose + H2O -> beta-D-glucose + D-glucose (cellobiose) [Wiseman 1982]; Glc3Man9GlcNAc2 + H2O -> Glc2Man9GlcNAc2 + beta-D-glucose (important in processing of oligosaccharides after their transfer from dolichyl diphosphate to proteins during glycoprotein synthesis) [Wiseman 1982]; n-decyl beta-D-glucoside + H2O -> beta-D-glucose + n-decanol (6fold higher activity than with methyl-beta-D-glucoside) [Wiseman 1982]
Substrates and products in Saccharomyces cerevisiae: 4-nitrophenyl beta-D-glucopyranoside + H2O -> 4-nitrophenol + D-glucopyranose (higher activity than on cellobiose) [Wiseman 1982]; methyl-beta-D-glucoside + H2O -> beta-D-glucose + methanol [Wiseman 1982]; 4-nitrophenyl beta-D-glucopyranoside + H2O -> 4-nitrophenol + D-glucopyranose [Barbagallo 2004]; 4-nitrophenyl beta-D-glucopyranoside + H2O -> 4-nitrophenol + beta-D-glucose (hydrolysis of beta-linkages) [Barbagallo 2004]; cellobiose + H2O -> 2 beta-D-glucose [Villena 2007]; the enzyme shows highest activity with mono-beta-D-glycosides [Villena 2007]
Metals and ions in Saccharomyces cerevisiae: the enzyme is not affected by Ca2+, Co2+, Mg2+, K+, Na+, and Zn2+ [Villena 2007]
Activators (+) in Saccharomyces cerevisiae: ethanol (strain AL41 shows increased activity at 14% ethanol in wine solution) [Barbagallo 2004]; the enzyme is not affected by glycerol, EDTA, acetic acid, SDS, Triton X-100, D-glucose, and ethanol [Villena 2007]
Inhibitors (-) in Saccharomyces cerevisiae: beta-D-glucose [Wiseman 1982]; ethanol (inhibition at concentration above 10%) [Barbagallo 2004]; no inhibition by D-glucose and D-fructose [Barbagallo 2004]; the enzyme is not affected by glycerol, EDTA, acetic acid, SDS, Triton X-100, D-glucose, and ethanol [Villena 2007]
KM in Saccharomyces cerevisiae: 0.095 mM for 4-nitrophenyl-beta-D-glucopyranoside [Wiseman 1982]; 2.5-3 mM for 4-nitrophenyl beta-D-glucoside (pH 3.5, 20°C) [Barbagallo 2004]; 11.92 mM for cellobiose (pH 4.0, 40°C) [Villena 2007]
Specific activity in Saccharomyces cerevisiae: comparison of enzyme activity in isolated strains from wines and musts with activity of a commercial preparation from Aspergillus niger [Barbagallo 2004]; enzyme activity in different wine varieties, overview [Villena 2007]
Localisation in Saccharomyces cerevisiae: intracellular [Wiseman 1982]; extracellular [Villena 2007]
Source tissue in Saccharomyces cerevisiae: screening of 102 pure yeast cultures isolated from wine ecosystems for enzyme activity [Villena 2007]
Subunits in Saccharomyces cerevisiae: monomer (1 * 100000, SDS-PAGE) [Villena 2007]
Molecular weight in Saccharomyces cerevisiae: 300000 Da (yeast foam strain) [Wiseman 1982]; 313000 Da (intracellular enzyme) [Wiseman 1982]; 100000 Da [Villena 2007]
pH optimum in Saccharomyces cerevisiae: 6.4-6.8 (yeast foam strain) [Wiseman 1982]; 6.8 (intracellular enzyme) [Wiseman 1982]; 4-4.5 [Barbagallo 2004]; 4 [Villena 2007]
pH range in Saccharomyces cerevisiae: 3-7 [Barbagallo 2004]
Temperature optimum in Saccharomyces cerevisiae: 45 °C [Wiseman 1982]; 20 °C [Barbagallo 2004]; 40 °C [Villena 2007]
Temperature range in Saccharomyces cerevisiae: 10-35 °C [Barbagallo 2004]
pH stability in Saccharomyces cerevisiae: 6-8 (yeast foam strain) [Wiseman 1982]
Thermal stability in Saccharomyces cerevisiae: 45 °C (yeast foam strain) [Wiseman 1982]
Storage in Saccharomyces cerevisiae: 20°C, enzyme in wine solution, stable for 35-45 days [Barbagallo 2004]
Purification in Saccharomyces cerevisiae: native enzyme partially [Villena 2007]
Names used in Saccharomyces cerevisiae: betaG [Barbagallo 2004]

Protein in Jeotgalibacillus malaysiensis: studied in [Liew 2018]
Substrates and products in Jeotgalibacillus malaysiensis: 4-nitrophenyl beta-D-glucopyranoside + H2O -> 4-nitrophenol + beta-D-glucopyranose [Liew 2018]; cellobiose + H2O -> 2 beta-D-glucose (100% activity) [Liew 2018]; cellohexanose + H2O -> beta-D-glucose + ? (85% activity compared to cellobiose) [Liew 2018]; cellopentose + H2O -> beta-D-glucose + ? (125% activity compared to cellobiose) [Liew 2018]; cellotetraose + H2O -> beta-D-glucose + ? (125% activity compared to cellobiose) [Liew 2018]; cellotriose + H2O -> beta-D-glucose + ? (124% activity compared to cellobiose) [Liew 2018]; gentibiose + H2O -> 2 beta-D-glucose (54% activity compared to cellobiose) [Liew 2018]; lactose + H2O -> beta-D-glucose + D-galactose (34% activity compared to cellobiose) [Liew 2018]; not active towards sucrose and maltose as well as polysaccharides such as Avicel, carboxymethyl cellulose, Sigmacell cellulose 101, alpha-cellulose and xylan [Liew 2018]; salicin + H2O -> beta-D-glucose + ? (118% activity compared to cellobiose) [Liew 2018]
Metals and ions in Jeotgalibacillus malaysiensis: Ca2+ (121% activity at 5 mM. The activity and stability are increased when CaCl2 is supplemented to the enzyme) [Liew 2018]; not influenced by Na+, K+ and Mg2+ [Liew 2018]
Activators (+) in Jeotgalibacillus malaysiensis: D-glucose (the enzyme is activated by up to 250 mM D-glucose) [Liew 2018]
Inhibitors (-) in Jeotgalibacillus malaysiensis: Ba2+ (61% residual activity at 5 mM) [Liew 2018]; Co2+ (4% residual activity at 5 mM) [Liew 2018]; Cu2+ (complete inhibition at 5 mM) [Liew 2018]; D-glucose (the enzyme is able to tolerate D-glucose concentration up to 2500 mM, retaining about 80% of its maximal activity) [Liew 2018]; DMSO (84% residual activity at 5% (v/v)) [Liew 2018]; EDTA (4% residual activity at 5 mM) [Liew 2018]; Fe3+ (6% residual activity at 5 mM) [Liew 2018]; Mn2+ (7% residual activity at 5 mM) [Liew 2018]; Ni2+ (3% residual activity at 5 mM) [Liew 2018]; Rb+ (77% residual activity at 5 mM) [Liew 2018]; SDS (2% residual activity at 5 mM) [Liew 2018]; Triton X-100 (70% residual activity at 5% (v/v)) [Liew 2018]; Tween 20 (75% residual activity at 5% (v/v)) [Liew 2018]; Tween 80 (47% residual activity at 5% (v/v)) [Liew 2018]; Urea (85% residual activity at 5 mM) [Liew 2018]; Zn2+ (7% residual activity at 5 mM) [Liew 2018]
KM in Jeotgalibacillus malaysiensis: 0.5 mM for 4-nitrophenyl beta-D-glucopyranoside (at pH 7.4 and 65°C) [Liew 2018]
kcat in Jeotgalibacillus malaysiensis: 33.93 s-1 for 4-nitrophenyl beta-D-glucopyranoside (at pH 7.4 and 65°C) [Liew 2018]
Subunits in Jeotgalibacillus malaysiensis: x * 52000, SDS-PAGE [Liew 2018]
pH optimum in Jeotgalibacillus malaysiensis: 7 (in sodium phosphate buffer) [Liew 2018]
pH range in Jeotgalibacillus malaysiensis: 6-7.5 (more than 85% activity at pH 6.0-7.5) [Liew 2018]
Temperature optimum in Jeotgalibacillus malaysiensis: 65 °C [Liew 2018]
Temperature range in Jeotgalibacillus malaysiensis: 50-75 °C (more than 50% activity between 50 and 75°C) [Liew 2018]
Thermal stability in Jeotgalibacillus malaysiensis: 65 °C (the half-life at 65°C without Ca2+ is 35 min, the half-life at 65°C wit Ca2+ is 70 min) [Liew 2018]
Cloning in Jeotgalibacillus malaysiensis: expressed in Escherichia coli BL21(DE3) cells [Liew 2018]
Purification in Jeotgalibacillus malaysiensis: Ni-NTA column chromatography [Liew 2018]
Names used in Jeotgalibacillus malaysiensis: beta-D-glucosidase [Liew 2018]; Bgl [Liew 2018]; BglD5 [Liew 2018]; cellobiase [Liew 2018]; gentiobiase [Liew 2018]

Protein in Pyricularia oryzae: studied in [Hirayama 1978]
Natural substrates and products in Pyricularia oryzae: 2-O-beta-D-glucopyranosyl-D-glucopyranose + H2O -> beta-D-glucose + D-glucose (sophorose) [Hirayama 1978]; 3-O-beta-D-glucopyranosyl-D-glucopyranose + H2O -> beta-D-glucose + D-glucose (laminaribiose) [Hirayama 1978]; 4-O-beta-D-glucopyranosyl-D-glucose + H2O -> beta-D-glucose + D-glucose (cellobiose) [Hirayama 1978]; 6-O-beta-D-glucopyranosyl-D-glucose + H2O -> beta-D-glucose + D-glucose (gentiobiose) [Hirayama 1978]; cellotetraose + 3 H2O -> 4 D-glucose [Hirayama 1978]; cellotriose + 2 H2O -> 3 D-glucose [Hirayama 1978]; laminaritetraose + 3 H2O -> 4 D-glucose [Hirayama 1978]
Substrates and products in Pyricularia oryzae: (2-hydroxymethylphenyl)-beta-D-glucopyranoside + H2O -> 2-hydroxymethylphenol + beta-D-glucose (salicin) [Hirayama 1978]; 2-nitrophenyl beta-D-glucopyranoside + H2O -> 2-nitrophenol + D-glucopyranose [Hirayama 1978]; cellobiose + H2O -> 2 beta-D-glucose [Hirayama 1978]; CM-cellulose + H2O -> beta-D-glucose + ? (low activity) [Hirayama 1978]; gentiobiose + H2O -> 2 beta-D-glucose [Hirayama 1978]; laminaran + H2O -> beta-D-glucose + ? [Hirayama 1978]; laminaribiose + H2O -> 2 beta-D-glucose [Hirayama 1978]; laminaritriose + H2O -> beta-D-glucose + laminaribiose [Hirayama 1978]; methyl-beta-D-glucoside + H2O -> beta-D-glucose + methanol [Hirayama 1978]; pustulan + H2O -> beta-D-glucose + ? [Hirayama 1978]; zeagallan + H2O -> beta-D-glucose + ? [Hirayama 1978]
Inhibitors (-) in Pyricularia oryzae: Cu2+ (nearly complete inhibition at 1 mM) [Hirayama 1978]; D-glucono-1,5-lactone (competitive inhibition, Ki: 0.007 mM) [Hirayama 1978]; Hg2+ (complete inhibition at 1 mM) [Hirayama 1978]; Mn2+ (59% inhibition at 1 mM) [Hirayama 1978]; p-chloromercuribenzoic acid (strong inhibition at 1 mM) [Hirayama 1978]
KM in Pyricularia oryzae: 0.19 mM for laminaritetraose [Hirayama 1978]; 0.26 mM for cellotetraose [Hirayama 1978]; 0.34 mM for cellotriose [Hirayama 1978]; 0.42 mM for laminaritriose [Hirayama 1978]; 0.56 mM for gentiobiose [Hirayama 1978]; 0.83 mM for laminaribiose [Hirayama 1978]; 0.91 mM for cellobiose [Hirayama 1978]; 1 mM for Salicin [Hirayama 1978]; 1.33 mM for sophorose [Hirayama 1978]; 1.43 mM for 2-nitrophenyl-beta-D-glucoside [Hirayama 1978]; 10 mM for methyl-beta-D-glucoside [Hirayama 1978]
Specific activity in Pyricularia oryzae: 0.04 µmol/min/mg [Hirayama 1978]
Localisation in Pyricularia oryzae: extracellular [Hirayama 1978]
Source tissue in Pyricularia oryzae: cell culture (3 isoforms, isoform Gb-1 most strongly induced by growth in cellulose medium) [Hirayama 1978]
Post-translational modification in Pyricularia oryzae: glycoprotein [Hirayama 1978]
Molecular weight in Pyricularia oryzae: 240000 Da (SDS-PAGE) [Hirayama 1978]
pH optimum in Pyricularia oryzae: 5.5 [Hirayama 1978]
Temperature optimum in Pyricularia oryzae: 55 °C [Hirayama 1978]
Thermal stability in Pyricularia oryzae: 50 °C (stable up to) [Hirayama 1978]
Purification in Pyricularia oryzae: to homogeneity, chromatography techniques, isoform GB-1 [Hirayama 1978]

Protein in Athelia rolfsii: studied in [Sadana 1988, Shewale 1981]
Natural substrates and products in Athelia rolfsii: 2-O-beta-D-glucopyranosyl-D-glucopyranose + H2O -> beta-D-glucose + D-glucose (sophorose) [Sadana 1988]; 3-O-beta-D-glucopyranosyl-D-glucopyranose + H2O -> beta-D-glucose + D-glucose (laminaribiose) [Sadana 1988]; 3-O-beta-D-glucopyranosyl-D-glucopyranose + H2O -> beta-D-glucose + D-glucose (not restricted to the beta-D-1,4-linkage) [Sadana 1988]; 4-O-beta-D-glucopyranosyl-D-glucose + H2O -> beta-D-glucose + D-glucose (cellobiose) [Sadana 1988, Shewale 1981]; 6-O-beta-D-glucopyranosyl-D-glucose + H2O -> beta-D-glucose + D-glucose (gentiobiose) [Sadana 1988]; cellohexaose + 5 H2O -> 6 D-glucose [Sadana 1988]; cellopentaose + 4 H2O -> 5 D-glucose (preferred substrate) [Sadana 1988]; cellotetraose + 3 H2O -> 4 D-glucose [Sadana 1988]; cellotriose + 2 H2O -> 3 D-glucose [Sadana 1988]
Substrates and products in Athelia rolfsii: 2-nitrophenyl beta-D-glucopyranoside + H2O -> 2-nitrophenol + D-glucopyranose [Sadana 1988]; 4-nitrophenyl beta-cellobioside + 2 H2O -> 4-nitrophenol + 2 beta-D-glucose [Sadana 1988]; 4-nitrophenyl beta-D-glucopyranoside + H2O -> 4-nitrophenol + D-glucopyranose [Sadana 1988, Shewale 1981]; methyl-beta-D-glucoside + H2O -> beta-D-glucose + methanol [Sadana 1988]; phenyl-beta-D-glucoside + H2O -> phenol + beta-D-glucose [Sadana 1988]; cellobiose + H2O -> 2 beta-D-glucose [Shewale 1981]
Inhibitors (-) in Athelia rolfsii: beta-D-glucose (Ki: 0.55 mM) [Sadana 1988, Shewale 1981]; D-glucono-1,5-lactone (Ki: 0.01 mM) [Sadana 1988, Shewale 1981]; nojirimycin bisulfite (Ki: 0.001 mM) [Sadana 1988, Shewale 1981]
KM in Athelia rolfsii: 0.79 mM for 4-nitrophenyl-beta-D-glucopyranoside (beta-glucosidase 4) [Sadana 1988]; 0.89 mM for 4-nitrophenyl-beta-D-glucopyranoside (beta-glucosidase 3) [Sadana 1988]; 1.07 mM for 4-nitrophenyl-beta-D-glucopyranoside (beta-glucosidase 1) [Sadana 1988]; 1.38 mM for 4-nitrophenyl-beta-D-glucopyranoside (beta-glucosidase 2) [Sadana 1988]; 0.79-1.38 mM for 4-nitrophenyl-beta-D-glucopyranoside (4 different isoforms) [Shewale 1981]; 3.07-5.84 mM for cellobiose (4 different isoforms, Km depends on pH-value, ionizing groups control binding of substrate) [Shewale 1981]
Specific activity in Athelia rolfsii: 25-57 µmol/min/mg (4 different forms) [Sadana 1988]; 51-175 µmol/min/mg (4 different isoforms, cellobiose as substrate) [Shewale 1981]
Localisation in Athelia rolfsii: extracellular [Shewale 1981]
Source tissue in Athelia rolfsii: cell culture [Sadana 1988]; cell culture (4 different isoforms) [Shewale 1981]
Post-translational modification in Athelia rolfsii: glycoprotein [Sadana 1988]; glycoprotein (contains alpha-D-mannose-, alpha-D-glucose- and 2-O-D-mannose-residues) [Shewale 1981]
Subunits in Athelia rolfsii: monomer (1 * 90000-107000, SDS-PAGE, 4 isoforms) [Sadana 1988, Shewale 1981]
Molecular weight in Athelia rolfsii: 90000 Da (beta-glucosidases 1 and 2, gel filtration) [Sadana 1988, Shewale 1981]; 92000 Da (beta-glucosidase 4, gel filtration) [Sadana 1988]; 107000 Da (beta-glucosidase 3, gel filtration) [Sadana 1988, Shewale 1981]
pH optimum in Athelia rolfsii: 4.2 (for 4 different forms) [Sadana 1988]; 4.2-4.5 (depending on substrate used) [Shewale 1981]
Temperature optimum in Athelia rolfsii: 65-68 °C [Shewale 1981]
pH stability in Athelia rolfsii: 4-4.5 (most stable within) [Shewale 1981]
Thermal stability in Athelia rolfsii: 70 °C (50% of activity remains after 10 min) [Shewale 1981]
Storage in Athelia rolfsii: -15°C, pH 4.5, 12 months [Shewale 1981]
Purification in Athelia rolfsii: to homogeneity, 4 different forms, chromatography steps [Sadana 1988, Shewale 1981]

References:
[Sadana 1988] Sadana, J.C.; Patil, R.V.; Shewale, J.G. beta-D-Glucosidases from Sclerotium rolfsii (1988), Methods Enzymol., 160, 424-431.
[Kohchi 1985] Kohchi, C.; Hayashi, M.; Nagai, S. Purification and properties of beta-glucosidase from Candida pelliculosa var. acetaetherius (1985), Agric. Biol. Chem., 49, 779-784.
[Wiseman 1982] Wiseman, A. Fungal and other beta-D-glucosidases - their properties and applications (1982), Enzyme Microb. Technol., 4, 73-78.
[Shewale 1981] Shewale, J.G.; Sadana, J. Purification, characterization, and properties of beta-glucosidase enzymes from Sclerotium rolfsii (1981), Arch. Biochem. Biophys., 207, 185-196.
[Hirayama 1978] Hirayama, T.; Horie, S.; Nagayama, H.; Matsuda, K. Studies on cellulases of a phytopathogenic fungus, Pyricularia oryzae Cavara. II. Purification and properties of a beta-glucosidase (1978), J. Biochem., 84, 27-37.
[Lusis 1973] Lusis, A.J.; Becker, R.R. The beta-glucosidase system of the thermophilic fungus Chaetomium thermophile var. coprophile n. var. (1973), Biochim. Biophys. Acta, 329, 5-16.
[Venturi 2002] Venturi, L.L.; Polizeli Mde, L.; Terenzi, H.F.; Furriel Rdos, P.; Jorge, J.A. Extracellular beta-D-glucosidase from Chaetomium thermophilum var. coprophilum: production, purification and some biochemical properties (2002), J. Basic Microbiol., 42, 55-66.
[Barbagallo 2004] Barbagallo, R.N.; Spagna, G.; Palmeri, R.; Restuccia, C.; Giudici, P. Selection, characterization and comparison of beta-glucosidase from mould and yeasts employable for enological applications (2004), Enzyme Microb. Technol., 35, 58-66.
[Sivakumar 2007] Sivakumar, G.; Briccoli Bati, C.; Uccella, N. Demethyloleuropein and beta-glucosidase activity in olive fruits (2007), Biotechnol. J., 2, 381-385.
[Villena 2007] Villena, M.A.; Iranzo, J.F.; Perez, A.I. beta-Glucosidase activity in wine yeasts: application in enology (2007), Enzyme Microb. Technol., 40, 420-425.
[Mazzuca 2006] Mazzuca, S.; Spadafora, A.; Innocenti, A.M. Cell and tissue localization of ?-glucosidase during the ripening of olive fruit (Olea europaea) by in situ activity assay (2006), Plant Sci., 171, 726-733.
[Kara 2011] Kara, H.E.; Sinan, S.; Turan, Y. Purification of beta-glucosidase from olive (Olea europaea L.) fruit tissue with specifically designed hydrophobic interaction chromatography and characterization of the purified enzyme (2011), J. Chromatogr. B, 879, 1507-1512.
[Singhania 2013] Singhania, R.R.; Patel, A.K.; Sukumaran, R.K.; Larroche, C.; Pandey, A. Role and significance of beta-glucosidases in the hydrolysis of cellulose for bioethanol production (2013), Biores. Technol., 127, 500-507.
[Hassan 2016] Hassan, N.; Geiger, B.; Gandini, R.; Patel, B.; Kittl, R.; Haltrich, D.; Nguyen, T.; Divne, C.; Tan, T. Engineering a thermostable Halothermothrix orenii beta-glucosidase for improved galacto-oligosaccharide synthesis (2016), Appl. Microbiol. Biotechnol., 100, 3533-3543 .
[Liew 2018] Liew, K.J.; Lim, L.; Woo, H.Y.; Chan, K.G.; Shamsir, M.S.; Goh, K.M. Purification and characterization of a novel GH1 beta-glucosidase from Jeotgalibacillus malaysiensis (2018), Int. J. Biol. Macromol., 115, 1094-1102 .